Candidate Homo sapiens genes, from OCR of the figure and alias matching: BAX, CGAS, MAVS, CLPP, ATF5, IRF3
Candidate Mus musculus genes, from OCR of the figure and alias matching: Bax, Cgas, Mavs, Clpp, Atf5, Irf3

Caption: Mitochondrial stress responses. A Mitochondrial apoptosis is linked to intracellular stress. Mitochondrial outer membrane permeabilization (MOMP) is a key event, generating Bax/Bak pores [, ]. The permeabilization allows the release of cytochrome c into the cytosol. Cytochrome c together with Apaf-1 and pro-caspase-9 generates the ‘apoptosome’, whose activity activates caspase-9 [, ]. Caspase-9 in turn activates the effector caspase-3 []. Several reports suggest that mitochondrial DNA (mtDNA) can be released into the cytosol, resulting in activation of the cGAS/STING pathway and cell activation [–, , ]. B MAVS signalling is an important intracellular pathway, which can originate from the recognition of cytosolic RNA, for example viral RNA. The RNA is recognised by the cytosolic sensors Rig-1 or MDA5 [–]. These RNA-receptors bind to the mitochondrial membrane protein MAVS, initiating signalling to activate NF-κB or IRF3 and cell activation (cytokine / interferon production) []. C UPRam is activated by protein mistargeting and the accumulation of proteins in the cytosol of the cell. This may be the result of failed import into the mitochondria or retro-translocation, followed by targeting of accumulated proteins for proteasomal degradation [, ]. D UPRmt is a reaction to the accumulation of misfolded protein in the mitochondrial matrix. Misfolded proteins are cleaved by the protease CLPP inside mitochondria and transported to the cytosol. Here protein fragments activate the transcription factor ATF5, resulting in transcriptional activation of anti-apoptotic genes (such as Mcl-1 and Bcl-2) and genes related to mitochondrial proteostasis [–]
Paper: Mitochondria: intracellular sentinels of infections. Dominik Brokatzky, et al. Med Microbiol Immunol. 2022 Jul 5 ;211(4):161-172. PMC9255486, F3
Pathway figure: Mitochondria: intracellular sentinels of infections
